2-butanol
Homo sapiens, Comparative Toxicogenomics Database, MeSH C043958

2-butanol affects the folding of protein:
- GH1 (PMID 11064379)

Interactions in context:
- 2-butanol affects the reaction [Acetylcholine promotes the reaction [[CHRNA2 protein binds to CHRNB4 protein] which results in increased transport of Barium]] (PMID 11821649)
